ModelSEED biochemistry: compounds

Coalpha-[alpha-(benzimidazolyl)]-Cobeta-cyanocobamide (cpd33040): formula C61H84CoN14O14P, charge 0, mass 1327.324; SMILES CC1=C2[N]3[C@@H]4[C@H](CC(N)=O)[C@@]2(C)CCC(=O)NC[C@@H](C)OP(=O)([O-])O[C@H]2[C@@H](O)[C@H](O[C@@H]2CO)n2c[n+](c5ccccc52)[Co-3]325([C]#N)[N+]3=C1[C@@H](CCC(N)=O)C(C)(C)C3=CC1=[N+]2C(=C(C)C2=[N+]5[C@]4(C)[C@@](C)(CC(N)=O)[C@@H]2CCC(N)=O)[C@@](C)(CC(N)=O)[C@@H]1CCC(N)=O; InChIKey NFNNMPVREMGQRJ-GTPYGKMOSA-L; synonyms benzimidazolyl cyanocobamide; MetaCyc CPD-20875
3'-hydroxy T-2 (cpd33041): formula C24H34O9, charge 0, mass 466.527; SMILES CC(=O)OC[C@]12C[C@H](OC(=O)CC(C)C)C(C)=C[C@H]1O[C@@H]1[C@H](O)[C@@H](OC(C)=O)[C@]2(C)C12CO2; InChIKey BXFOFFBJRFZBQZ-GOLADLMOSA-N; synonyms 3'-hydroxy T-2 toxin; Fusariotoxin T-2; T-2 toxin; insariotoxin; MetaCyc CPD-18416; reaction: H2O + 3-acetyl T-2 <=> Acetate + H+ + 3'-hydroxy T-2 (rxn42489)
4-ethoxyaniline (cpd33044): formula C8H11NO, charge 0, mass 137.181; SMILES CCOc1ccc(N)cc1; InChIKey IMPPGHMHELILKG-UHFFFAOYSA-N; synonyms p-phenetidine; MetaCyc CPD0-2528
huvastatin lactone (cpd33045): formula C24H36O6, charge 0, mass 420.545; SMILES CCC(C)(C)C(=O)O[C@H]1C[C@@H](O)C=C2C=C[C@H](C)[C@H](CC[C@@H]3C[C@@H](O)CC(=O)O3)[C@H]21; InChIKey URCZXARNJBJYET-AEEZTXMNSA-N; MetaCyc CPD-16946; reaction: H2O + huvastatin lactone => H+ + huvastatin acid (rxn46483)
pantethine (cpd33046): formula C22H42N4O8S2, charge 0, mass 554.716; SMILES CC(C)(CO)[C@@H](O)C(=O)NCCC(=O)NCCSSCCNC(=O)CCNC(=O)[C@H](O)C(C)(C)CO; InChIKey DJWYOLJPSHDSAL-ROUUACIJSA-N; MetaCyc CPD-16617
N-propyl-N-[2-(2,4,6-trichlorophenoxy)ethyl]-1H-pyrazole-1-carboxamide (cpd33047): formula C15H16Cl3N3O2, charge 0, mass 376.669; SMILES CCCN(CCOc1c(Cl)cc(Cl)cc1Cl)C(=O)n1cccn1; InChIKey IVCITWHJIOQNBI-UHFFFAOYSA-N; synonyms mirage; octave; prelude; prochloraz; MetaCyc CPD-16787
3-hydroxymandelate (cpd33048): formula C8H7O4, charge -1, mass 167.141; SMILES O=C([O-])C(O)c1cccc(O)c1; InChIKey OLSDAJRAVOVKLG-UHFFFAOYSA-M; MetaCyc CPD-17655
4-bromo-cinnamyl acetate (cpd33049): formula C11H11BrO2, charge 0, mass 255.111; SMILES CC(=O)OC/C=C/c1ccc(Br)cc1; InChIKey VVZGJLGDJHCLPQ-NSCUHMNNSA-N; MetaCyc CPD-14547
illudin A (cpd33050): formula C15H22O3, charge 0, mass 250.337; SMILES CC1(C)CC2=C(C1)[C@](C)(O)C1(CC1)[C@@](C)(O)C2=O; InChIKey BEIZYNQPHZLIRC-KBPBESRZSA-N; MetaCyc CPD-20146
(11Z)-etheroleate (cpd33051): formula C18H29O3, charge -1, mass 293.425; SMILES CCCC/C=C/O/C=C\C=C/CCCCCCCC(=O)[O-]; InChIKey NQNHRHWFZHFAAH-KDGONSMOSA-M; synonyms (11Z)-etheroleic acid; (9Z,11Z,1'E)-12-(1'-Ehexenyloxy)-9,11-dodecadienoate; (9Z,11Z,1'E)-12-(1'E-hexenyloxy)-9,11-dodecadienoic acid; MetaCyc CPD-21302; reaction: 13(S)-HPODE => H2O + (11Z)-etheroleate (rxn47357)
3beta,15,16-trihydroxydolabrene (cpd33052): formula C20H34O3, charge 0, mass 322.487; SMILES C=C1[C@@H](O)CC[C@H]2[C@]3(C)CC[C@](C)(C(O)CO)C[C@H]3CC[C@]12C; InChIKey OEXGWMJSOMQOBP-XVMBTQODSA-N; MetaCyc CPD-21268; reaction: H2O + 3beta-hydroxy-15,16-epoxydolabrene <=> 3beta,15,16-trihydroxydolabrene (rxn43932)
elwesine (cpd33053): formula C16H22NO3, charge 1, mass 275.347; SMILES COc1cc2c(cc1O)C[NH+]1CC[C@]23CC[C@H](O)C[C@@H]13; InChIKey CTECRPNIWSEFRW-IUIKQTSFSA-O; MetaCyc CPD-19423; reaction: Acceptor + elwesine <=> Donor-H2 + (10bS,4aR)-oxomaritinamine (rxn48183)
mupirocin C2 (cpd33056): formula C26H39O9, charge -1, mass 495.589; SMILES C/C(=C\C(=O)OCCCCCCCCC(=O)[O-])C[C@@H]1OCC2=C(OC([C@@H](O)[C@@H](C)[C@H](C)O)C2)C1=O; InChIKey AXNBQBSIDMNOKL-NHYUXXIVSA-M; MetaCyc CPD-21468
(2E,4Z,6R,8Z,10E,14E,17S,18E,20Z)-20-(carboxymethyl)-6-methoxy-2,5,17-trimethyldocosa-2,4,8,10,14,18,20-heptaenedioic acid (cpd33057): formula C28H35O7, charge -3, mass 483.58; SMILES CO[C@H](C/C=C\C=C\CC/C=C/C[C@H](C)/C=C/C(=C\C(=O)[O-])CC(=O)[O-])/C(C)=C\C=C(/C)C(=O)[O-]; InChIKey SHCXABJSXUACKU-WUTQZGRKSA-K; synonyms bongkrek acid; bongkrekic acid; MetaCyc CPD-21066
3-hexaprenyl-4-aminophenol (cpd33058): formula C36H55NO, charge 0, mass 517.837; SMILES CC(C)=CCC/C(C)=C/CC/C(C)=C/CC/C(C)=C/CC/C(C)=C/CC/C(C)=C/Cc1cc(O)ccc1N; InChIKey LIWLNTGCTKOWBJ-LAAQXVIISA-N; MetaCyc CPD-15202
C85 dolichol diphosphate (cpd33060): formula C85H140O7P2, charge -2, mass 1334.976; SMILES CC(C)=CCC/C(C)=C/CC/C(C)=C/CC/C(C)=C\CC/C(C)=C\CC/C(C)=C\CC/C(C)=C\CC/C(C)=C\CC/C(C)=C\CC/C(C)=C\CC/C(C)=C\CC/C(C)=C\CC/C(C)=C\CC/C(C)=C\CC/C(C)=C\CC/C(C)=C\CCC(C)CCOP(=O)([O-])OP(=O)([O-])O; InChIKey JYWPCELKUAPNCE-UJTSAFTQSA-L; synonyms dolichol-17 diphosphate; MetaCyc CPD-17850
malvidin 3-O-rutinoside (cpd33061): formula C30H36O15, charge 0, mass 636.605; SMILES COc1cc(-c2[o+]c3cc(O)cc([O-])c3cc2O[C@@H]2O[C@H](CO[C@@H]3C[C@@H](C)[C@H](O)[C@@H](O)[C@H]3O)[C@@H](O)[C@H](O)[C@H]2O)cc(OC)c1O; InChIKey CHZZPXBTKZRHEM-DKJRWSDTSA-N; MetaCyc CPD-15197
(6S)-5-formyl-tetrahydrofolate tri-L-glutamate (cpd33063): formula C30H33N9O13, charge -4, mass 727.643; SMILES Nc1nc2c(c(=O)[nH]1)N(C=O)[C@@H](CNc1ccc(C(=O)N[C@@H](CCC(=O)N[C@@H](CCC(=O)N[C@@H](CCC(=O)[O-])C(=O)[O-])C(=O)[O-])C(=O)[O-])cc1)CN2; InChIKey ZLOMJLIQXBKNHU-VJANTYMQSA-J; synonyms 5-CHO-THF tri-L-glutamate; 5-formyl-H4F tri-L-glutamate; 5-formyl-THF tri-L-glutamate; N5-formyl-H4PteGlu3; N5-formyl-H4F tri-L-glutamate; N5-formyl-THF tri-L-glutamate; n5-formyltetrahydrofolate tri-L-glutamate; MetaCyc CPD-17114
C32 mycocerosyl-CoA (cpd33064): formula C53H94N7O17P3S, charge -4, mass 1226.344; SMILES CCCCCCCCCCCCCCCCCCCC[C@@H](C)C[C@@H](C)C[C@@H](C)C[C@@H](C)C(=O)SCCNC(=O)CCNC(=O)[C@H](O)C(C)(C)COP(=O)([O-])OP(=O)([O-])OC[C@H]1O[C@@H](n2cnc3c(N)ncnc32)[C@H](O)[C@@H]1OP(=O)([O-])[O-]; InChIKey IRQFBHFINSFTGC-TUYCVSMVSA-J; MetaCyc CPD-18577
(3S)-3-hydroxy-lignoceroyl-CoA (cpd33065): formula C45H78N7O18P3S, charge -4, mass 1130.129; SMILES CCCCCCCCCCCCCCCCCCCCC[C@H](O)CC(=O)SCCNC(=O)CCNC(=O)[C@H](O)C(C)(C)COP(=O)([O-])OP(=O)([O-])OC[C@H]1O[C@@H](n2cnc3c(N)ncnc32)[C@H](O)[C@@H]1OP(=O)([O-])[O-]; InChIKey QIBKBVRVOFIKLN-JFUOOTSJSA-J; MetaCyc CPD-15039
nannochelin C (cpd33067): formula C36H41N4O13, charge -3, mass 737.739; SMILES O=C(CC(O)(CC(=O)N[C@@H](CCCCN(O)C(=O)/C=C/c1ccccc1)C(=O)[O-])C(=O)[O-])N[C@@H](CCCCN(O)C(=O)/C=C/c1ccccc1)C(=O)[O-]; InChIKey NJZHNIXLUZOOST-KIPNRVANSA-K; MetaCyc CPD-21042
3-N-acetyl-D-fucosamine (cpd33068): formula C9H17NO4, charge 0, mass 204.245; SMILES CC(C)=N[C@H]1[C@@H](O)[C@@H](C)O[C@H](O)[C@@H]1O; InChIKey SMOAAIKROZTZOV-NXRLNHOXSA-N; synonyms 3-acetamido-3,6-dideoxy-D-galactose; MetaCyc CPD-15610
anthraquinone-2,6-disulfonate (cpd33070): formula C14H6O8S2, charge -2, mass 366.317; SMILES O=C1c2ccc(S(=O)(=O)[O-])cc2C(=O)c2ccc(S(=O)(=O)[O-])cc21; InChIKey MSSUFHMGCXOVBZ-UHFFFAOYSA-L; synonyms 9,10-anthraquinone-2,6-disulfonate; AQDS; MetaCyc CPD0-2588
(S)-3-pentanylhexane-2,5-dione (cpd33071): formula C11H20O2, charge 0, mass 184.278; SMILES CCCCC[C@@H](CC(C)=O)C(C)=O; InChIKey UUPLCQMQTRJNHR-NSHDSACASA-N; MetaCyc CPD-16999; reaction: Pyruvate + H+ + (E)-non-3-en-2-one => CO2 + (S)-3-pentanylhexane-2,5-dione (rxn47470)
MnSO4(H2O)5 (cpd33072): synonyms manganese sulfate pentahydrate; manganese(II) sulfate pentahydrate; MetaCyc CPD0-2505
(S)-norprotosinomenine (cpd33074): formula C18H22NO4, charge 1, mass 316.376; SMILES COc1ccc(C[C@@H]2[NH2+]CCc3cc(O)c(OC)cc32)cc1O; InChIKey IZAGEUPZVNIFBT-AWEZNQCLSA-O; MetaCyc CPD-21509
DMN (cpd33076): formula C10H17N2, charge 1, mass 165.258; SMILES C[NH2+]CCCCc1cccnc1; InChIKey UZEWTSSWPCYGLO-UHFFFAOYSA-O; synonyms N-methyl-3-pyridinebutanamine; dihydrometanicotine; MetaCyc CPD-21443
3-cis-octadecenoyl coenzyme A (cpd33077): formula C39H64N7O17P3S, charge -4, mass 1027.953; SMILES CCCCCCCCCCCCCC/C=C\CC(=O)SCCNC(=O)CCNC(=O)[C@H](O)C(C)(C)COP(=O)([O-])OP(=O)([O-])OC[C@H]1O[C@@H](n2cnc3c(N)ncnc32)[C@H](O)[C@@H]1OP(=O)([O-])[O-]; InChIKey IOTBMNGZJSHZRE-LEUWVDFHSA-J; synonyms 3-cis-octadecenoyl-CoA; MetaCyc CPD-14922
1,5-dihydro-4-hydroxy-2H-pyrrol-2-one (cpd33078): formula C4H5NO2, charge 0, mass 99.089; SMILES Oc1c[nH]c(O)c1; InChIKey APDAFIKLBAXHBX-UHFFFAOYSA-N; synonyms tetramic acid; MetaCyc CPD-20544
(1-aminopropyl)phosphonate (cpd33080): formula C3H9NO3P, charge -1, mass 139.091; SMILES CCC([NH3+])P(=O)([O-])[O-]; InChIKey DELJNDWGTWHHFA-UHFFFAOYSA-M; synonyms (1-aminopropyl)phosphonic acid; MetaCyc CPD-19549
10,13-epoxy-11-methyl-octadecadienoate (cpd33082): formula C19H31O3, charge -1, mass 307.452; SMILES CCCCCc1cc(C)c(CCCCCCCCC(=O)[O-])o1; InChIKey TUQVXFOSXOCQCM-UHFFFAOYSA-M; synonyms 10,13-epoxy-11-methyl-octadecadienoic acid; MetaCyc CPD-18205
5,7-diacetamido-3,5,7,9-tetradeoxy-L-glycero-D-talo-non-2-ulosonate (cpd33083): formula C13H21N2O8, charge -1, mass 333.317; SMILES CC(=O)N[C@H]([C@@H]1O[C@](O)(C(=O)[O-])C[C@@H](O)[C@H]1NC(C)=O)[C@H](C)O; InChIKey ZJOSXOOPEBJBMC-XLDWROFCSA-M; MetaCyc CPD-18454
(2S,3E)-2-amino-4-formylaminooxy-but-3-enoate (cpd33086): formula C5H8N2O4, charge 0, mass 160.129; SMILES [NH3+][C@@H](/C=C/ONC=O)C(=O)[O-]; InChIKey BICCALWGKRVQAV-QPHDTYRISA-N; synonyms 4-formylaminooxyvinylglycine; germination-arrest factor; MetaCyc CPD-20100
GS-HHQ (cpd33087): formula C16H20N3O9S, charge -1; SMILES [NH3+][C@@H](CCC(=O)N[C@@H](CSc1cc(O)c(O)cc1O)C(=O)NCC(=O)[O-])C(=O)[O-]; InChIKey ZVVUBKUWWRJUCX-YUMQZZPRSA-M; synonyms 5-(glutathion-S-yl)-1,2,4-trihydroxybenzene; GS-hydroxy-p-hydroquinone; MetaCyc CPD0-2514
3,8-divinyl-bacteriochlorophyll a (cpd33088): formula C55H72MgN4O6, charge 0, mass 908.494; SMILES C=C[C@H]1C2=Cc3c(C)c4c5[n]3[Mg]36<-[N]7=C(C=c8c(C)c(C(C)=O)c([n]83)=CC(=[N]->62)[C@@H]1C)[C@@H](C)[C@H](CCC(=O)OC/C=C(\C)CCC[C@H](C)CCC[C@H](C)CCCC(C)C)C7=C5C(C(=O)OC)C4=O; synonyms 3,8-divinyl-bacteriochlorophyll a (phytol); 8-vinyl-bacteriochlorophyll a (phytol); MetaCyc CPD-18894
illudol (cpd33089): formula C15H24O3, charge 0, mass 252.353; SMILES CC1(C)C[C@H]2[C@H](O)C(CO)=C3C[C@@H](O)[C@]3(C)[C@H]2C1; InChIKey UJMSEIFAJPZTAL-IJSHJKMVSA-N; MetaCyc CPD-20156
8,12-bis(2-carboxyethyl)-19-formyl-2,7,13,17-tetramethyl-3,18-divinylbiladiene-ab-1,15(21H)-dione (cpd33090): formula C34H32N4O7, charge -2, mass 608.649; SMILES C=CC1=C(C)C(=O)N/C1=C/C1=NC(=C/C2N=C(C(=O)c3[nH]c(C=O)c(C=C)c3C)C(C)=C2CCC(=O)[O-])/C(CCC(=O)[O-])=C1C; InChIKey RQEKUBKDCOYUDD-BKHCZYBLSA-L; synonyms mycobilin b; MetaCyc CPD-19715; reaction: 3 O2 + Heme + 2 H+ + 3 Donor-H2 <=> 3 H2O + Fe+2 + 3 Acceptor + 8,12-bis(2-carboxyethyl)-19-formyl-2,7,13,17-tetramethyl-3,18-divinylbiladiene-ab-1,15(21H)-dione (rxn42035)
7S,8R,17R-trihydroxy-4Z,9E,11E,13Z,15E,19Z-docosahexaenoate (cpd33091): formula C22H31O5, charge -1, mass 375.484; SMILES CC/C=C\C[C@@H](O)/C=C/C=C\C=C\C=C\[C@@H](O)[C@@H](O)C/C=C\CCC(=O)[O-]; InChIKey OIWTWACQMDFHJG-BJEBZIPWSA-M; synonyms (4Z,7S,8R,9E,11E,13Z,15E,17R,19Z)-7,8,17-trihydroxydocosa-4,9,11,13,15,19-hexaenoate; aspirin triggered resolvin D1; MetaCyc CPD66-59; reaction: H2O + 7(8)-epoxy-17R-hydroxy-docosahexaenoate <=> 7S,8R,17R-trihydroxy-4Z,9E,11E,13Z,15E,19Z-docosahexaenoate (rxn46167)
4-amino-1-butanol (cpd33095): formula C4H12NO, charge 1, mass 90.145; SMILES [NH3+]CCCCO; InChIKey BLFRQYKZFKYQLO-UHFFFAOYSA-O; synonyms 4-aminobutan-1-ol; 4-aminobutanol; 4-hydroxy-n-butylamine; MetaCyc CPD-16892
brassicicene B (cpd33096): formula C21H34O4, charge 0, mass 350.497; SMILES COCC1(O)CC[C@@H]2/C1=C\[C@]1(C)C(=C(C(C)C)C[C@@H]1O)CC(O)[C@@H]2C; InChIKey LJCHDOYLNWEGEZ-QDQHEPIASA-N; MetaCyc CPD-16832
Hex (cpd33098): MetaCyc Glyco-CT-Superclass-HEX, X-HEX-1:5
4,4,4-trifluoro-1-{3-phenyl-1-oxa-2,8-diazaspiro[4.5]dec-2-en-8-yl}butan-1-one (cpd33102): formula C17H19F3N2O2, charge 0, mass 340.344; SMILES O=C(CCC(F)(F)F)N1CCC2(CC1)CC(c1ccccc1)=NO2; InChIKey IBVDSAFESRHIBV-UHFFFAOYSA-N; synonyms BDM41420; sMARt-420; MetaCyc CPD-20006
a dimer of adjacent 2'-deoxycytidines in DNA (cpd33106): formula C18H22N6O16P3R2, charge -3; SMILES *OP(=O)([O-])OC[C@H]1O[C@@H]2C[C@@H]1OP(=O)([O-])OC[C@H]1O[C@H](C[C@@H]1OP(=O)([O-])O*)N1C(=O)N=C(N)[C@H]3[C@H]4C(=N)NC(=O)N2[C@H]4[C@H]31; MetaCyc CPD-20741; reaction: hn + a dimer of adjacent 2'-deoxycytidines in DNA <=> two adjacent 2'-deoxycytidines in DNA (rxn41843)